Organism: Trichodesmium erythraeum (strain IMS101)

Sub-pathway: quinolinate from iminoaspartate
Step 1 of 1: Quinolinate synthase, gene nadA (Tery_2446), UniProt Q112B6, EC 2.5.1.72
  iminosuccinate + dihydroxyacetone phosphate => quinolinate + phosphate + 2 H2O + H(+) [RHEA:25888]
  Cofactors: [4Fe-4S] cluster
  Location: Cytoplasm
  Evidence for the pathway: by sequence model

Pathway: NAD(+) biosynthesis (cofactor biosynthesis) in Trichodesmium erythraeum (strain IMS101).
